malyngamide I biosynthetic gene cluster from Okeania hirsuta (MIBiG BGC0001971)

Organism: Okeania hirsuta (NCBI taxon 1458930)
Biosynthetic class: NRPS, Type I; PKS
Locus: MK142793.1, positions 283-62128
Annotation: completeness unknown, quality questionable.

Compounds
- malyngamide I: C26H42ClNO5, 483.2752 Da; SMILES CCCCCCC[C@@H](C/C=C/CCC(=O)N(C)C/C(=C\Cl)/[C@]12[C@H](O1)C[C@@H]([C@@H](C2=O)C)O)OC; database ids pubchem:132568072

Assembly line
Module Unk01 on AZH23822.1 (NRPS type1): adenylation selecting glycine [Sequence-based prediction; Structure-based inference; Feeding study]

Genes, in cluster order
- AZH23824.1: hypothetical protein
- AZH23832.1: hypothetical protein
- AZH23834.1: MgiA
- AZH23831.1: MgiB
- AZH23838.1: MgiC
- AZH23835.1: MgiD. predicted role: biosynthetic, additional; domain order ACPS
- AZH23836.1: MgiE. predicted role: other
- AZH23839.1: MgiF
- AZH23820.1: MgiG. predicted role: biosynthetic; domain order PKS_KS(Trans-AT-KS) - Trans-AT_docking - PKS_AT - oMT - PKS_KR - PKS_PP
- AZH23821.1: MgiH. predicted role: biosynthetic; domain order PKS_KS(Hybrid-KS) - PKS_AT - PKS_KR - PKS_PP
- AZH23818.1: MgiI. predicted role: biosynthetic; domain order PKS_KS(Hybrid-KS) - PKS_AT - PKS_DH2 - PKS_ER - PKS_KR - PKS_PP
- AZH23822.1: MgiJ. predicted role: biosynthetic; domain order Condensation_LCL - AMP-binding - nMT - PCP
- AZH23823.1: MgiK. predicted role: biosynthetic; domain order PKS_KS(Hybrid-KS) - PKS_AT - ACP_beta - ACP_beta
- AZH23840.1: MgiL. predicted role: biosynthetic, additional; domain order PP-binding
- AZH23830.1: MgiM. predicted role: biosynthetic; domain order PKS_KS(Trans-AT-KS)
- AZH23829.1: MgiN. predicted role: biosynthetic; domains Chal_sti_synt_N
- AZH23826.1: MgiO. predicted role: biosynthetic, additional; domain order Hal - ACP_beta
- AZH23833.1: MgiP. predicted role: biosynthetic, additional; domain order ECH
- AZH23817.1: MgiQ. predicted role: biosynthetic; domain order ECH - PKS_KS(Trans-AT-KS) - PKS_AT - PKS_DH2 - cMT - PKS_KR - PKS_PP
- AZH23819.1: MgiR. predicted role: biosynthetic; domain order PKS_KS(Hybrid-KS) - PKS_AT - PKS_KR - PKS_PP - TD
- AZH23837.1: MgiS
- AZH23827.1: MgiT. predicted role: biosynthetic, additional; domains p450
- AZH23828.1: hypothetical protein
- AZH23825.1: hypothetical protein

References: PMID 30444349